Organism: Homo sapiens

Receptors in cell-cell communication lists:
- FGFR1-4: listed by Kirouac 2010

Ligand: fibroblast growth factor 6 (FGF6)